eef1a1a (ZFIN:ZDB-GENE-030131-8278)
Organism: Danio rerio
Type: Gene Ontology causal activity model

Annotated activities:
- eef1a1a acts causally upstream of or within heart development [mutant phenotype: PMID 28911200]